MNXR186221: reaction in the MetaNetX namespace

Reaction: adjacent thymidine-2'-deoxycytidine in DNA (MNXM1100403) = hn (MNXM162292) + a thymine-cytidine (6-4) photoproduct in DNA (MNXM743823)
Not balanced or not checked.
Compounds:
- adjacent thymidine-2'-deoxycytidine in DNA (MNXM1100403; metacycM:CPD-20737), C19H23N5O17P3*2, charge -3, SMILES [*]OP(=O)([O-])OC[C@H]1O[C@@H](N2C=C(C)C(=O)NC2=O)C[C@@H]1OP(=O)([O-])OC[C@H]1O[C@@H](N2C=CC(N)=NC2=O)C[C@@H]1OP(=O)([O-])O[*]
- hn (MNXM162292; keggC:C00205)
- a thymine-cytidine (6-4) photoproduct in DNA (MNXM743823; metacycM:CPD-20739), C19H23N5O17P3*2, charge -3, SMILES [*]OP(=O)([O-])OC[C@H]1O[C@@H]2C[C@@H]1OP(=O)([O-])OC[C@H]1O[C@H](C[C@@H]1OP(=O)([O-])O[*])N1C=CC(=NC1=O)C1N2C(=O)NC(=O)C1(C)N

The same reaction in each source database:
- ModelSEED rxn45295: hn + a thymine-cytidine (6-4) photoproduct in DNA = adjacent thymidine-2'-deoxycytidine in DNA
